Kinetic measurements of one enzymatic reaction
Homo sapiens: prostaglandin-endoperoxide synthase (EC 1.14.99.1), PTGS2 (P35354). Source: Divergent cyclooxygenase responses to fatty acid structure and peroxide level in fish and mammalian prostaglandin H synthases (PMID 16770009).
  - forward direction; rate law Michaelis-Menten; recombinant; pH 7.2, 25 °C; concentration(Docosahexaenoic acid) 2e-06 to 0.00015 M, Km(Docosahexaenoic acid) 1.1e-06 ± 2e-07 M
Ovis aries: prostaglandin-endoperoxide synthase (EC 1.14.99.1), PTGS1 (P05979). Source: Divergent cyclooxygenase responses to fatty acid structure and peroxide level in fish and mammalian prostaglandin H synthases (PMID 16770009).
  - forward direction; tissue seminal vesicle; rate law Michaelis-Menten; pH 7.2, 25 °C; Km(Docosahexaenoic acid) 3.3e-06 ± 9e-07 M, concentration(Docosahexaenoic acid) 2e-06 to 0.00015 M
Salvelinus fontinalis: prostaglandin-endoperoxide synthase (EC 1.14.99.1), PGS-1 (Q9PTN3). Source: Divergent cyclooxygenase responses to fatty acid structure and peroxide level in fish and mammalian prostaglandin H synthases (PMID 16770009).
  - forward direction; rate law Michaelis-Menten; recombinant; pH 7.2, 25 °C; concentration(Docosahexaenoic acid) 2e-06 to 0.00015 M, Km(Docosahexaenoic acid) 7e-05 ± 2.6e-05 M
Salvelinus fontinalis: prostaglandin-endoperoxide synthase (EC 1.14.99.1), PGS-2 (Q9PW89). Source: Divergent cyclooxygenase responses to fatty acid structure and peroxide level in fish and mammalian prostaglandin H synthases (PMID 16770009).
  - forward direction; rate law Michaelis-Menten; recombinant; pH 7.2, 25 °C; concentration(Docosahexaenoic acid) 2e-06 to 0.00015 M, Km(Docosahexaenoic acid) 3.18e-05 ± 1.5e-05 M

Reaction: 2 O2 + Docosahexaenoic acid + Reduced acceptor <-> Unknown + H2O + Acceptor (SABIO-RK)